Pathway: 7,8-dihydroneopterin triphosphate biosynthesis
Organism: Rickettsia bellii (strain RML369-C)

Class: Cofactor biosynthesis

Sub-pathway: 7,8-dihydroneopterin triphosphate from GTP
Step 1 of 1: GTP cyclohydrolase 1, gene folE (RBE_0803), UniProt Q1RID0, EC 3.5.4.16
  GTP + H2O = 7,8-dihydroneopterin 3'-triphosphate + formate + H(+) [RHEA:17473]
  Evidence for the pathway: by sequence model
